Organism: Mus musculus
Assembly: Heterotetramer

Components:
1. Ncstn (Nicastrin, UniProt P57716), 1 copy
2. Psen2 processed chain (Presenilin-2, UniProt Q61144-PRO_0000025607), 1 copy
3. Psen2 processed chain (Presenilin-2, UniProt Q61144-PRO_0000025608), 1 copy
4. Aph1b (Gamma-secretase subunit APH-1B, UniProt Q8C7N7), 1 copy
5. Psenen (Gamma-secretase subunit PEN-2, UniProt Q9CQR7), 1 copy

EC: 3.4.23
Evidence: biological system reconstruction evidence based on homology evidence used in manual assertion (ECO:0005610)
References: PMID 26280335, PMID 15274632, PMID 10206645

Complex: Gamma-secretase complex, Aph1b-Psen2 variant
Complex Portal accession: CPX-4237

Integral membrane aspartyl protease which performs the intramembrane cleavage of integral membrane proteins such as Notch receptors, clearing the anchors of type-I membrane proteins left in the membrane after shedding of their ectodomain. Cleaves proteins consisting of a single hydrophobic transmembrane helix and with a remaining ectodomain of limited length. Responsible for generating the carboxyl terminus of the amyloid beta-protein (Abeta) from the amyloid protein precursor, App (P12023).

Properties: Consists of a transmembrane horseshoe-shaped structure with Psen1 and Aph1b located at the centre. The heavily glycosylated ectodomain of Ncstn constitutes the bulk of the extracellular region of the complex. This directly interacts with two ends of the horseshoe and is thought to play a role in substrate recognition. Aph1b has been proposed to play a scaffolding role. Psenen is essential for proteolytic activity of the mature complex, and facilitates auto-proteolysis of Psen2 in a long cytosolic loop between its sixth and seventh transmembrane helix. Four variants of this complex exist, with the Aph1a-Psen1 variant (CPX-4234) being the most abundant. There is some evidence for substrate specificity between the variants.

Gene Ontology: Golgi membrane (GO:0000139); endoplasmic reticulum (GO:0005783); plasma membrane (GO:0005886); aspartic endopeptidase activity, intramembrane cleaving (GO:0042500); membrane protein intracellular domain proteolysis (GO:0031293); amyloid precursor protein catabolic process (GO:0042987); Notch receptor processing (GO:0007220); gamma-secretase complex (GO:0070765)